Receptor: BMPR1A+BMPR2
Organism: Homo sapiens

Ligands in cell-cell communication lists:
1. BMP2 (Bone morphogenetic protein 2): listed by CellChatDB (via LIANA), CellChatDB v2, CellPhoneDB (via LIANA), CellPhoneDB v5, Cellinker (via LIANA), ICELLNET (via LIANA), ICELLNET v2, LIANA consensus, OmniPath ligrecextra; BMP signalling; secreted signaling; KEGG: hsa04350; Signaling by BMP; ligand-receptor; Cytokine: TGF; stimulation; PMID 26893264, 22710174, 18436533, 31619522, 10692589, 12700180, 15064755, 27252362, 10881198, 11263668
2. BMP4 (Bone morphogenetic protein 4): listed by CellChatDB (via LIANA), CellChatDB v2, CellPhoneDB (via LIANA), CellPhoneDB v5, Cellinker (via LIANA), ICELLNET (via LIANA), ICELLNET v2, LIANA consensus, OmniPath ligrecextra; BMP signalling; secreted signaling; KEGG: hsa04350; Signaling by BMP; ligand-receptor; Cytokine: TGF; stimulation; PMID 26893264, 22710174, 18436533, 8006002, 7644468, 27252362, 11241215, 8702914
3. BMP5 (Bone morphogenetic protein 5): listed by CellChatDB (via LIANA), CellChatDB v2, CellPhoneDB (via LIANA), CellPhoneDB v5, Cellinker (via LIANA), ICELLNET (via LIANA), ICELLNET v2, LIANA consensus, OmniPath ligrecextra; BMP signalling; secreted signaling; KEGG: hsa04350; Signaling by BMP; ligand-receptor; Cytokine: TGF; stimulation; PMID 26893264, 22710174, 27481709, 27252362, 11580864
4. BMP6 (Bone morphogenetic protein 6): listed by CellChatDB (via LIANA), CellChatDB v2, CellPhoneDB (via LIANA), CellPhoneDB v5, Cellinker (via LIANA), ICELLNET (via LIANA), ICELLNET v2, LIANA consensus, OmniPath ligrecextra; BMP signalling; secreted signaling; KEGG: hsa04350; Signaling by BMP; ligand-receptor; Cytokine: TGF; stimulation; PMID 26893264, 22710174, 27481709, 11401330, 27252362, 12297674, 10504300
5. BMP7 (Bone morphogenetic protein 7): listed by CellChatDB (via LIANA), CellChatDB v2, CellPhoneDB (via LIANA), CellPhoneDB v5, Cellinker (via LIANA), ICELLNET (via LIANA), ICELLNET v2, LIANA consensus, OmniPath ligrecextra; BMP signalling; secreted signaling; KEGG: hsa04350; Signaling by BMP; ligand-receptor; Cytokine: TGF; stimulation; PMID 26893264, 22710174, 27481709, 7791754, 27252362, 8605097, 12297674
6. BMP8A (Bone morphogenetic protein 8A): listed by CellChatDB (via LIANA), CellChatDB v2, CellPhoneDB (via LIANA), CellPhoneDB v5, Cellinker (via LIANA), ICELLNET (via LIANA), ICELLNET v2, LIANA consensus, OmniPath ligrecextra; BMP signalling; secreted signaling; KEGG: hsa04350; Signaling by BMP; ligand-receptor; Cytokine: TGF; stimulation; PMID 26893264, 22710174, 27481709, 28465413
7. GDF6 (Growth/differentiation factor 6): listed by CellChatDB (via LIANA), CellChatDB v2, CellPhoneDB (via LIANA), CellPhoneDB v5, Cellinker (via LIANA), ICELLNET (via LIANA), ICELLNET v2, LIANA consensus, OmniPath ligrecextra; BMP signalling; secreted signaling; KEGG: hsa04350; Signaling by Growth differentiation factor; ligand-receptor; Cytokine: TGF; stimulation; PMID 26893264, 22710174, 27481709, 16049014, 9525338
8. GDF7 (Growth/differentiation factor 7): listed by CellChatDB (via LIANA), CellChatDB v2, CellPhoneDB (via LIANA), CellPhoneDB v5, Cellinker (via LIANA), ICELLNET (via LIANA), ICELLNET v2, LIANA consensus, OmniPath ligrecextra; BMP signalling; secreted signaling; KEGG: hsa04350; Signaling by Growth differentiation factor; ligand-receptor; Cytokine: TGF; stimulation; PMID 26893264, 22710174, 27481709, 16049014
9. GDF5 (Growth/differentiation factor 5): listed by CellChatDB (via LIANA), CellChatDB v2, CellPhoneDB (via LIANA), Cellinker (via LIANA), ICELLNET (via LIANA), ICELLNET v2, LIANA consensus; BMP signalling; secreted signaling; KEGG: hsa04350; Cytokine: TGF; PMID 26893264, 27481709
10. BMP8B (Bone morphogenetic protein 8B): listed by CellChatDB (via LIANA), CellChatDB v2, Cellinker (via LIANA), ICELLNET (via LIANA), ICELLNET v2, LIANA consensus; BMP signalling; secreted signaling; KEGG: hsa04350; Cytokine: TGF; PMID 26893264, 27481709
11. BAMBI (BMP and activin membrane-bound inhibitor homolog): listed by OmniPath ligrecextra; inhibition